Proteome Analysis of the Hypothalamic Arcuate Nucleus in Chronic High-Fat Diet-Induced Obesity
Proteome Analysis of the Hypothalamic Arcuate Nucleus in Chronic High-Fat Diet-Induced Obesity. Chang Yeon Kim, et al. Biomed Res Int. 2021;2021:3501770. PMC8617565, F4

Neurotrophin signaling pathway and corresponding DEPs. “Neurotrophin signaling pathway” within the overall “full” KEGG pathway. DEP: differentially expressed protein; NGF: nerve growth factor; BDNF: brain-derived neurotrophic factor; NT3,4: neurotrophin 3,4; TrkA/B/C: neurotrophic receptor tyrosine kinase 1, 2, and 3; ARMS: ankyrin repeat-rich membrane-spanning protein; FRS2: fibroblast growth factor receptor substrate 2; CREB: CAMP-responsive element-binding protein; GRB2: growth factor receptor-bound protein 2; SOS: Son of Sevenless; Mapk14: mitogen-activated protein kinase 14; MK-2: mitogen-activated protein kinase-activated protein kinase 2; Gab1: GRB2-associated binding protein 1; PI3K: phosphoinositide-3-kinase; PIP3: phosphatidylinositol-3,4,5-trisphosphate; PDK: 3-phosphoinositide-dependent protein kinase-1; Bad: BCL2-associated agonist of cell death; GSK3β: glycogen synthase kinase 3 beta; FasL: Fas ligand.

Candidate Homo sapiens genes, from OCR of the figure and alias matching: NGF, CRK, FRS2, BDNF, MAPK14, GRB2, SHC3, GAB1, BAD, GSK3B
